Type: synthetic organic

Targets:
1. P2Y11 receptor [P2RY11] (agonist, full agonist; pEC50 3.7-4.3; human; PMID 10578132)
2. P2Y13 receptor [P2RY13] (agonist, full agonist, family selective; pIC50 7.7; human; PMID 12815166)
3. P2Y1 receptor [P2RY1] (agonist, partial agonist; pIC50 6.4-7.6; human; PMID 9154346, 12391289)
4. P2Y1 receptor [P2RY1] (antagonist; pKi 5.2; human; PMID 9547364)
5. P2Y6 receptor [P2RY6] (agonist, partial agonist; pEC50 4.0; human; PMID 8670200)

Ligand: 2MeSATP